Yttrium
Homo sapiens, Comparative Toxicogenomics Database, MeSH D015019

Interactions in context:
- Yttrium inhibits the reaction [CACNA1G protein results in increased transport of Barium] (PMID 12163980)
